MNXR135438: ATP:1-phosphatidyl-1D-myo-inositol-4-phosphate 3-phosphotransferase

Reaction: ATP (MNXM3) + phosphatidylinositol 4-phosphate (MNXM95573) = ADP (MNXM40333) + 1-Phosphatidyl-1D-myo-inositol 3,4-bisphosphate (MNXM732421)
Not balanced or not checked.
Compounds:
- ATP (MNXM3; chebi:30616), C10H12N5O13P3, charge -4, SMILES NC1=NC=NC2=C1N=CN2[C@@H]1O[C@H](COP(=O)([O-])OP(=O)([O-])OP(=O)([O-])[O-])[C@@H](O)[C@H]1O
- phosphatidylinositol 4-phosphate (MNXM95573; chebi:37530)
- ADP (MNXM40333; chebi:456216), C10H12N5O10P2, charge -3, SMILES NC1=NC=NC2=C1N=CN2[C@@H]1O[C@H](COP(=O)([O-])OP(=O)([O-])[O-])[C@@H](O)[C@H]1O
- 1-Phosphatidyl-1D-myo-inositol 3,4-bisphosphate (MNXM732421; seedM:cpd13383), C11H14O19P3*2, charge -5, SMILES [*]C(=O)OC[C@H](COP(=O)([O-])O[C@H]1[C@H](O)[C@@H](O)[C@H](OP(=O)([O-])[O-])[C@@H](OP(=O)([O-])[O-])[C@H]1O)OC([*])=O
EC numbers: 2.7.1.154 (phosphatidylinositol-4-phosphate 3-kinase)

The same reaction in each source database:
- ModelSEED rxn06972 (ATP:1-phosphatidyl-1D-myo-inositol-4-phosphate 3-phosphotransferase; R05795): ATP + Phosphatidylinositol 4-phosphate = ADP + H+ + 1-Phosphatidyl-1D-myo-inositol 3,4-bisphosphate
